isovaleric acid
Calyptocephallela gayi, Comparative Toxicogenomics Database, MeSH C008216

Effects on cell and tissue processes:
- [[[isovaleric acid co-treated with Pyrazines co-treated with triethylamine] results in decreased voltage-gated monoatomic ion channel activity] which results in increased negative regulation of monoatomic ion transmembrane transport] which affects action potential, in Olfactory Receptor Neurons, Cells, Cultured (PMID 10600760)
- [[isovaleric acid co-treated with Pyrazines co-treated with triethylamine] results in decreased ligand-gated monoatomic ion channel activity] which results in decreased detection of chemical stimulus involved in sensory perception, in Olfactory Receptor Neurons, Cells, Cultured (PMID 10600760)
- [isovaleric acid co-treated with Pyrazines co-treated with triethylamine] results in decreased ligand-gated monoatomic ion channel activity, in Olfactory Receptor Neurons, Cells, Cultured (PMID 10600760)
- [[isovaleric acid co-treated with Pyrazines co-treated with triethylamine] results in decreased voltage-gated monoatomic ion channel activity] which results in increased negative regulation of monoatomic ion transmembrane transport, in Olfactory Receptor Neurons, Cells, Cultured (PMID 10600760)
- [isovaleric acid co-treated with Pyrazines co-treated with triethylamine] results in decreased voltage-gated monoatomic ion channel activity, in Olfactory Receptor Neurons, Cells, Cultured (PMID 10600760)
